ELK1-SAP1a-SRF complex
Mammalia, CORUM

Functions: transcription factor activity, sequence-specific DNA binding; regulation of transcription, DNA-templated
Purification: molecular sieving
Reference: PMID 9010223

Subunits (3):
- ELK1: Uncharacterized protein
- ELK4: ETS domain-containing protein Elk-4
- SRF: Serum response factor
